Zymomonas mobilis ZM4 (BioModels BIOMD0000001088): One carbon pool by folate
Organism: Zymomonas mobilis
20 reactions and 10 genes.
The model assigns no subsystems; reactions are grouped by the KEGG pathway of their KEGG reaction, so a group may be only a fragment of its pathway.

- 10-Formyltetrahydrofolate; 10-Formyl-THF + 5'-Phosphoribosylglycinamide; GAR; N1-(5-Phospho-D-ribosyl)glycinamide; Glycinamide ribonucleotide => H+;Hydron + Tetrahydrofolate; 5,6,7,8-Tetrahydrofolate; Tetrahydrofolic acid; THF; (6S)-Tetrahydrofolate; (6S)-Tetrahydrofolic acid; (6S)-THFA + 5'-Phosphoribosyl-N-formylglycinamide; N-Formyl-GAR; N-Formylglycinamide ribonucleotide; N2-Formyl-N1-(5-phospho-D-ribosyl)glycinamide in the cytoplasm. phosphoribosylglycinamide formyltransferase 1 (EC 2.1.2.2), encoded by Q5NPM8 [ZMO0708]. KEGG R04325; MetaNetX MNXR139268.
- NADPH; TPNH; Reduced nicotinamide adenine dinucleotide phosphate + 2 H+;Hydron + 5,10-Methylenetetrahydrofolate; (6R)-5,10-Methylenetetrahydrofolate; 5,10-Methylene-THF => NADP+; NADP; Nicotinamide adenine dinucleotide phosphate; beta-Nicotinamide adenine dinucleotide phosphate; TPN; Triphosphopyridine nucleotide; beta-NADP+ + 5-Methyltetrahydrofolate in the cytoplasm. methylenetetrahydrofolate reductase [NAD(P)H] (EC 1.5.1.20), encoded by Q5NLN9 [ZMO1747]. KEGG R01224; MetaNetX MNXR141868.
- NADPH; TPNH; Reduced nicotinamide adenine dinucleotide phosphate + H+;Hydron + Dihydrofolate; Dihydrofolic acid; 7,8-Dihydrofolate; 7,8-Dihydrofolic acid; 7,8-Dihydropteroylglutamate <=> NADP+; NADP; Nicotinamide adenine dinucleotide phosphate; beta-Nicotinamide adenine dinucleotide phosphate; TPN; Triphosphopyridine nucleotide; beta-NADP+ + Tetrahydrofolate; 5,6,7,8-Tetrahydrofolate; Tetrahydrofolic acid; THF; (6S)-Tetrahydrofolate; (6S)-Tetrahydrofolic acid; (6S)-THFA in the cytoplasm. dihydrofolate reductase (EC 1.5.1.3), encoded by Q5NQQ9 [ZMO0321]. KEGG R00939; MetaNetX MNXR139012.
- NADP+; NADP; Nicotinamide adenine dinucleotide phosphate; beta-Nicotinamide adenine dinucleotide phosphate; TPN; Triphosphopyridine nucleotide; beta-NADP+ + H+;Hydron + Dihydrofolate; Dihydrofolic acid; 7,8-Dihydrofolate; 7,8-Dihydrofolic acid; 7,8-Dihydropteroylglutamate <=> NADPH; TPNH; Reduced nicotinamide adenine dinucleotide phosphate + Folate; Pteroylglutamic acid; Folic acid in the cytoplasm. dihydrofolate reductase (EC 1.5.1.3), encoded by Q5NQQ9 [ZMO0321]. KEGG R02236; MetaNetX MNXR97400.
- 2 NADPH; TPNH; Reduced nicotinamide adenine dinucleotide phosphate + Folate; Pteroylglutamic acid; Folic acid => 2 NADP+; NADP; Nicotinamide adenine dinucleotide phosphate; beta-Nicotinamide adenine dinucleotide phosphate; TPN; Triphosphopyridine nucleotide; beta-NADP+ + Tetrahydrofolate; 5,6,7,8-Tetrahydrofolate; Tetrahydrofolic acid; THF; (6S)-Tetrahydrofolate; (6S)-Tetrahydrofolic acid; (6S)-THFA in the cytoplasm. dihydrofolate reductase (EC 1.5.1.3), encoded by Q5NQQ9 [ZMO0321]. KEGG R00940; MetaNetX MNXR139013.
- NADPH; TPNH; Reduced nicotinamide adenine dinucleotide phosphate + 5,10-Methenyltetrahydrofolate <=> NADP+; NADP; Nicotinamide adenine dinucleotide phosphate; beta-Nicotinamide adenine dinucleotide phosphate; TPN; Triphosphopyridine nucleotide; beta-NADP+ + 5,10-Methylenetetrahydrofolate; (6R)-5,10-Methylenetetrahydrofolate; 5,10-Methylene-THF in the cytoplasm. methylenetetrahydrofolate dehydrogenase (NADP+) (EC 1.5.1.5), encoded by Q5NP22 [ZMO0914]. KEGG R01220; MetaNetX MNXR141865.
- 5,10-Methylenetetrahydrofolate; (6R)-5,10-Methylenetetrahydrofolate; 5,10-Methylene-THF + dUMP; Deoxyuridylic acid; Deoxyuridine monophosphate; Deoxyuridine 5'-phosphate; 2'-Deoxyuridine 5'-phosphate => dTMP; Thymidine 5'-phosphate; Deoxythymidine 5'-phosphate; Thymidylic acid; 5'-Thymidylic acid; Thymidine monophosphate; Deoxythymidylic acid; Thymidylate + Dihydrofolate; Dihydrofolic acid; 7,8-Dihydrofolate; 7,8-Dihydrofolic acid; 7,8-Dihydropteroylglutamate in the cytoplasm. thymidylate synthase (EC 2.1.1.45), encoded by Q9Z671 [ZMO1755]. KEGG R02101; MetaNetX MNXR141921.
- NAD+; NAD; Nicotinamide adenine dinucleotide; DPN; Diphosphopyridine nucleotide; Nadide; beta-NAD+ + H+;Hydron + Dihydrofolate; Dihydrofolic acid; 7,8-Dihydrofolate; 7,8-Dihydrofolic acid; 7,8-Dihydropteroylglutamate <=> NADH; DPNH; Reduced nicotinamide adenine dinucleotide + Folate; Pteroylglutamic acid; Folic acid in the cytoplasm. dihydrofolate reductase (EC 1.5.1.3), encoded by Q5NQQ9 [ZMO0321]. KEGG R02235; MetaNetX MNXR97399.
- 2 NADH; DPNH; Reduced nicotinamide adenine dinucleotide + Folate; Pteroylglutamic acid; Folic acid => 2 NAD+; NAD; Nicotinamide adenine dinucleotide; DPN; Diphosphopyridine nucleotide; Nadide; beta-NAD+ + Tetrahydrofolate; 5,6,7,8-Tetrahydrofolate; Tetrahydrofolic acid; THF; (6S)-Tetrahydrofolate; (6S)-Tetrahydrofolic acid; (6S)-THFA in the cytoplasm. dihydrofolate reductase (EC 1.5.1.3), encoded by Q5NQQ9 [ZMO0321]. KEGG R00937; MetaNetX MNXR139011.
- NADH; DPNH; Reduced nicotinamide adenine dinucleotide + H+;Hydron + Dihydrofolate; Dihydrofolic acid; 7,8-Dihydrofolate; 7,8-Dihydrofolic acid; 7,8-Dihydropteroylglutamate <=> NAD+; NAD; Nicotinamide adenine dinucleotide; DPN; Diphosphopyridine nucleotide; Nadide; beta-NAD+ + Tetrahydrofolate; 5,6,7,8-Tetrahydrofolate; Tetrahydrofolic acid; THF; (6S)-Tetrahydrofolate; (6S)-Tetrahydrofolic acid; (6S)-THFA in the cytoplasm. dihydrofolate reductase (EC 1.5.1.3), encoded by Q5NQQ9 [ZMO0321]. KEGG R00936; MetaNetX MNXR139010.
- 10-Formyltetrahydrofolate; 10-Formyl-THF + 1-(5'-Phosphoribosyl)-5-amino-4-imidazolecarboxamide; 5'-Phosphoribosyl-5-amino-4-imidazolecarboxamide; 5'-Phospho-ribosyl-5-amino-4-imidazole carboxamide; AICAR; 5-Aminoimidazole-4-carboxamide ribotide; 5-Phosphoribosyl-4-carbamoyl-5-aminoimidazole; 5-Amino-1-(5-phospho-D-ribosyl)imidazole-4-carboxamide <=> Tetrahydrofolate; 5,6,7,8-Tetrahydrofolate; Tetrahydrofolic acid; THF; (6S)-Tetrahydrofolate; (6S)-Tetrahydrofolic acid; (6S)-THFA + 1-(5'-Phosphoribosyl)-5-formamido-4-imidazolecarboxamide; 5'-Phosphoribosyl-5-formamido-4-imidazolecarboxamide; 5-Formamido-1-(5-phosphoribosyl)imidazole-4-carboxamide; 5-Formamido-1-(5-phospho-D-ribosyl)imidazole-4-carboxamide; FAICAR in the cytoplasm. phosphoribosylaminoimidazoleca rboxamide formyltransferase (EC 2.1.2.3), encoded by Q5NRK3 [ZMO0027]. KEGG R04560; MetaNetX MNXR139287.
- L-Serine; L-2-Amino-3-hydroxypropionic acid; L-3-Hydroxy-alanine; Serine + Tetrahydrofolate; 5,6,7,8-Tetrahydrofolate; Tetrahydrofolic acid; THF; (6S)-Tetrahydrofolate; (6S)-Tetrahydrofolic acid; (6S)-THFA => H2O;Water + Glycine; Aminoacetic acid; Gly + 5,10-Methylenetetrahydrofolate; (6R)-5,10-Methylenetetrahydrofolate; 5,10-Methylene-THF in the cytoplasm. glycine hydroxymethyltransferase (EC 2.1.2.1), encoded by Q5NN85 [ZMO1201]. KEGG R00945; MetaNetX MNXR141852.
- H+;Hydron + 10-Formyltetrahydrofolate; 10-Formyl-THF <=> H2O;Water + 5,10-Methenyltetrahydrofolate in the cytoplasm. methenyltetrahydrofolate cyclohydrolase (EC 3.5.4.9), encoded by Q5NP22 [ZMO0914]. KEGG R01655; MetaNetX MNXR101748.
- H2O;Water + 5,10-Methenyltetrahydrofolate + 5'-Phosphoribosylglycinamide; GAR; N1-(5-Phospho-D-ribosyl)glycinamide; Glycinamide ribonucleotide => 2 H+;Hydron + Tetrahydrofolate; 5,6,7,8-Tetrahydrofolate; Tetrahydrofolic acid; THF; (6S)-Tetrahydrofolate; (6S)-Tetrahydrofolic acid; (6S)-THFA + 5'-Phosphoribosyl-N-formylglycinamide; N-Formyl-GAR; N-Formylglycinamide ribonucleotide; N2-Formyl-N1-(5-phospho-D-ribosyl)glycinamide in the cytoplasm. phosphoribosylglycinamide formyltransferase 1 (EC 2.1.2.2), encoded by Q5NPM8 [ZMO0708]. KEGG R04326; MetaNetX MNXR139269.
- H+;Hydron + Tetrahydrofolate; 5,6,7,8-Tetrahydrofolate; Tetrahydrofolic acid; THF; (6S)-Tetrahydrofolate; (6S)-Tetrahydrofolic acid; (6S)-THFA + S-Aminomethyldihydrolipoylprotein;[Protein]-S8-aminomethyldihydrolipoyllysine;H-Protein-S-aminomethyldihydrolipoyllysine <=> Ammonia; NH3 + 5,10-Methylenetetrahydrofolate; (6R)-5,10-Methylenetetrahydrofolate; 5,10-Methylene-THF + Dihydrolipoylprotein; [H Protein]-dihydrolipoyllysine in the cytoplasm. aminomethyltransferase (EC 2.1.2.10), no gene assigned. KEGG R04125; MetaNetX MNXR142211.
- NADH; DPNH; Reduced nicotinamide adenine dinucleotide + 2 H+;Hydron + 5,10-Methylenetetrahydrofolate; (6R)-5,10-Methylenetetrahydrofolate; 5,10-Methylene-THF => NAD+; NAD; Nicotinamide adenine dinucleotide; DPN; Diphosphopyridine nucleotide; Nadide; beta-NAD+ + 5-Methyltetrahydrofolate in the cytoplasm. methylenetetrahydrofolate reductase [NAD(P)H] (EC 1.5.1.20), encoded by Q5NLN9 [ZMO1747]. KEGG R07168; MetaNetX MNXR142121.
- L-Homocysteine; L-2-Amino-4-mercaptobutyric acid; Homocysteine + 5-Methyltetrahydrofolate => L-Methionine; Methionine; L-2-Amino-4methylthiobutyric acid + H+;Hydron + Tetrahydrofolate; 5,6,7,8-Tetrahydrofolate; Tetrahydrofolic acid; THF; (6S)-Tetrahydrofolate; (6S)-Tetrahydrofolic acid; (6S)-THFA in the cytoplasm. 5-methyltetrahydrofolate-homocysteine methyltransferase (EC 2.1.1.13), encoded by Q5NLP1 [ZMO1745]. KEGG R00946; MetaNetX MNXR141853.
- 10-Formyltetrahydrofolate; 10-Formyl-THF + L-Methionyl-tRNA;L-Methionyl-tRNA(Met) <=> H+;Hydron + Tetrahydrofolate; 5,6,7,8-Tetrahydrofolate; Tetrahydrofolic acid; THF; (6S)-Tetrahydrofolate; (6S)-Tetrahydrofolic acid; (6S)-THFA + N-Formylmethionyl-Trna in the cytoplasm. methionyl-tRNA formyltransferase (EC 2.1.2.9), encoded by Q5NPC5 [ZMO0811]. KEGG R03940; MetaNetX MNXR139232.
- H2O;Water + 5,10-Methenyltetrahydrofolate => H+;Hydron + Folinic acid; Leucovorin; 5-Formyltetrahydrofolate; L(-)-5-Formyl-5,6,7,8-tetrahydrofolic acid in the cytoplasm. aminomethyltransferase (EC 2.1.2.10), no gene assigned. KEGG R02300; MetaNetX MNXR99614.
- ATP; Adenosine 5'-triphosphate + Folinic acid; Leucovorin; 5-Formyltetrahydrofolate; L(-)-5-Formyl-5,6,7,8-tetrahydrofolic acid => ADP; Adenosine 5'-diphosphate + Orthophosphate; Phosphate; Phosphoric acid; Orthophosphoric acid + 5,10-Methenyltetrahydrofolate in the cytoplasm. 5-formyltetrahydrofolate cyclo-ligase (EC 6.3.3.2), encoded by Q5NR15 [ZMO0215]. KEGG R02301; MetaNetX MNXR99668.